Pathway: UDP-N-acetyl-alpha-D-glucosamine biosynthesis
Organism: Prochlorococcus marinus (strain MIT 9211)

Class: Nucleotide-sugar biosynthesis

Sub-pathway: N-acetyl-alpha-D-glucosamine 1-phosphate from alpha-D-glucosamine 6-phosphate (route II)
Step 2 of 2: Bifunctional protein GlmU, gene glmU (P9211_10391), UniProt A9BAV8, EC 2.7.7.23, 2.3.1.157
  alpha-D-glucosamine 1-phosphate + acetyl-CoA = N-acetyl-alpha-D-glucosamine 1-phosphate + CoA + H(+) [RHEA:13725]
  N-acetyl-alpha-D-glucosamine 1-phosphate + UTP + H(+) = UDP-N-acetyl-alpha-D-glucosamine + diphosphate [RHEA:13509]
  Cofactors: Mg(2+)
  Location: Cytoplasm
  Function: Catalyzes the last two sequential reactions in the de novo biosynthetic pathway for UDP-N-acetylglucosamine (UDP-GlcNAc). The C-terminal domain catalyzes the transfer of acetyl group from acetyl coenzyme A to glucosamine-1-phosphate (GlcN-1-P) to produce N-acetylglucosamine-1-phosphate (GlcNAc-1-P), which is converted into UDP-GlcNAc by the transfer of uridine 5-monophosphate (from uridine 5-triphosphate), a reaction catalyzed by the N-terminal domain.
  Evidence for the pathway: by sequence model

Sub-pathway: UDP-N-acetyl-alpha-D-glucosamine from N-acetyl-alpha-D-glucosamine 1-phosphate
Step 1 of 1: Bifunctional protein GlmU, gene glmU (P9211_10391), UniProt A9BAV8, EC 2.7.7.23, 2.3.1.157
  alpha-D-glucosamine 1-phosphate + acetyl-CoA = N-acetyl-alpha-D-glucosamine 1-phosphate + CoA + H(+) [RHEA:13725]
  N-acetyl-alpha-D-glucosamine 1-phosphate + UTP + H(+) = UDP-N-acetyl-alpha-D-glucosamine + diphosphate [RHEA:13509]
  Cofactors: Mg(2+)
  Location: Cytoplasm
  Evidence for the pathway: by sequence model
